MNXR181518: alcohol dehydrogenase [NAD(P)+]

Reaction: neral + NADP(+) = (S)-(-)-citronellal + NADPH
Not balanced or not checked.
Compounds:
- neral (MNXM1368414; chebi:29020), C10H16O, charge 0, SMILES CC(C)=CCC/C(C)=C\C=O
- NADP(+) (MNXM5; chebi:58349), C21H25N7O17P3, charge -3, SMILES NC(=O)C1=CC=C[N+]([C@@H]2O[C@H](COP(=O)([O-])OP(=O)([O-])OC[C@H]3O[C@@H](N4C=NC5=C4N=CN=C5N)[C@H](OP(=O)([O-])[O-])[C@@H]3O)[C@@H](O)[C@H]2O)=C1
- (S)-(-)-citronellal (MNXM6560; chebi:368), C10H18O, charge 0, SMILES CC(C)=CCC[C@H](C)CC=O
- NADPH (MNXM738702; chebi:57783), C21H26N7O17P3, charge -4, SMILES NC(=O)C1=CN([C@@H]2O[C@H](COP(=O)([O-])OP(=O)([O-])OC[C@H]3O[C@@H](N4C=NC5=C4N=CN=C5N)[C@H](OP(=O)([O-])[O-])[C@@H]3O)[C@@H](O)[C@H]2O)C=CC1
EC numbers: 1.1.1.71 (alcohol dehydrogenase [NAD(P)(+)])

The same reaction in each source database:
- ModelSEED rxn36192 (alcohol dehydrogenase [NAD(P)+]; ALCOHOL-DEHYDROGENASE-NADP+-RXN.c.metaexp.CPD-7986_CPD-9762_NADP_NADPH; alcohol dehydrogenase [NAD(P)]; alcohol:NAD(P)+ oxidoreductase; aldehyde reductase (NADPH/NADH); retinal reductase): NADP + 3 H+ + Neral = NADPH + (S)-(-)-Citronellal
